# FGF7
Organism: Homo sapiens
Protein name: Fibroblast growth factor 7

Receptors in cell-cell communication lists:
FGFR2 (Fibroblast growth factor receptor 2): listed by Baccin 2019 (via LIANA), CellCall (via LIANA), CellChatDB (via LIANA), CellChatDB v2, CellPhoneDB v5, CellTalkDB, Cellinker (via LIANA), ConnectomeDB2025, EMBRACE (via LIANA), ICELLNET v2, LIANA consensus, LRdb, NicheNet v1, NicheNet v2, OmniPath ligrecextra, Pavlicev 2017, Qiao 2014, Ramilowski 2015, Raredon 2019, connectomeDB2020, iTALK; FGF signalling; secreted signaling; Signaling by Fibroblast growth factor; ligand-receptor; Growth factor: FGF family; secreted ligand; literature supported; stimulation; growth factor; FGF; PMID 4393358, 25772309, 16597617, 12591959, 7687739, 1309608, 8663044, 10339576, 11714710, 7499435, 21071413, 10950949, 9582367, 27192911, 11121055, 23331499
FGFR1 (Fibroblast growth factor receptor 1): listed by Baccin 2019 (via LIANA), CellCall (via LIANA), CellChatDB (via LIANA), CellChatDB v2, CellPhoneDB (via LIANA), CellTalkDB, Cellinker (via LIANA), ConnectomeDB2025, EMBRACE (via LIANA), LIANA consensus, LRdb, NicheNet v1, NicheNet v2, OmniPath ligrecextra, Ramilowski 2015, connectomeDB2020, iTALK; FGF signalling; secreted signaling; secreted ligand; literature supported; predicted; growth factor; PMID 4393358, 16597617, 8663044, 25772309
NRP1 (Neuropilin-1): listed by Baccin 2019 (via LIANA), CellTalkDB, Cellinker (via LIANA), ConnectomeDB2025, EMBRACE (via LIANA), ICELLNET v2, LIANA consensus, LRdb, NicheNet v1, NicheNet v2, OmniPath ligrecextra, Qiao 2014, Ramilowski 2015, connectomeDB2020, iTALK; Growth factor: FGF family; secreted ligand; inferred from the human pair; literature supported; predicted; growth factor; PMID 15695515, 16597617
FGFR3 (Fibroblast growth factor receptor 3): listed by CellCall (via LIANA), CellTalkDB, Cellinker (via LIANA), EMBRACE (via LIANA), LIANA consensus, LRdb, NicheNet v1, NicheNet v2, OmniPath ligrecextra, Qiao 2014, Ramilowski 2015, connectomeDB2020, iTALK; secreted ligand; literature supported; predicted; growth factor; PMID 8663044, 9045692
FGFR4 (Fibroblast growth factor receptor 4): listed by CellCall (via LIANA), CellTalkDB, Cellinker (via LIANA), EMBRACE (via LIANA), LIANA consensus, LRdb, NicheNet v1, NicheNet v2, OmniPath ligrecextra, Qiao 2014, Ramilowski 2015, iTALK; literature supported; predicted; growth factor; PMID 7680645
DDR1 (Epithelial discoidin domain-containing receptor 1): listed by NicheNet v1; predicted
PIK3CB (Phosphatidylinositol 4,5-bisphosphate 3-kinase catalytic subunit beta isoform): listed by NicheNet v1; predicted
PKD1 (Polycystin-1): listed by NicheNet v1; predicted